Regulon: Zur regulon
Organism: Lactobacillus casei ATCC 334
Source: RegPrecise 3
Regulator type: Transcription factor
Regulation mode: repressor
Size: 6 genes in 5 operons
Method: comparative genomics reconstruction; positions are relative to the first gene's start codon
Biological process: Zinc homeostasis
Effector: Zinc ion, (Zn2+)
Regulator family: FUR
Regulator locus tag: LSEI_2025
Regulog: Zur - Lactobacillaceae

Regulated operons:
- zur. Site: TTAATCGTAATCAATACGATTTA at -69 (score 6.5). Genes: zur (LSEI_2025): Zinc homeostasis transcriptional regulator Zur, Fur family.
- znuA. Sites: TAATTCGTAATCATTACTATTTA at -183 (score 7); TAAATCGTAATTATTACGTTTTG at -40 (score 6.7). Genes: znuA (LSEI_2427): Zinc ABC transporter, substrate-binding protein.
- rpsN2. Site: TAAATAGTAATGATTACGAATTA at -248 (score 6.9). Genes: rpsN2 (LSEI_2425): Small subunit ribosomal protein S14, zinc-independent.
- lp_0947. Sites: CAAAACGTAATAATTACGATTTA at -183 (score 6.4); TAAATAGTAATGATTACGAATTA at -40 (score 6.9). Genes: lp_0947 (LSEI_2426): Conserved hypothetical protein.
- znuC-znuB. Site: TAAACCGTAATCGTTACCGTTTA at -39 (score 6.4). Genes: znuC (LSEI_0242): Zinc ABC transporter, ATP-binding protein; znuB (LSEI_0243): Zinc ABC transporter, permease protein.
